Organism: Helicobacter hepaticus (strain ATCC 51449 / 3B1)

Sub-pathway: pyridoxine 5'-phosphate from D-erythrose 4-phosphate
Step 5 of 5: Pyridoxine 5'-phosphate synthase, gene pdxJ (HH_0862), UniProt Q7VHV1, EC 2.6.99.2
  3-amino-2-oxopropyl phosphate + 1-deoxy-D-xylulose 5-phosphate = pyridoxine 5'-phosphate + phosphate + 2 H2O + H(+) [RHEA:15265]
  Location: Cytoplasm
  Evidence for the pathway: by sequence model

Pathway: pyridoxine 5'-phosphate biosynthesis (cofactor biosynthesis) in Helicobacter hepaticus (strain ATCC 51449 / 3B1).
